Possible Homo sapiens genes, matched automatically to the figure's text: PTEN, MTOR, TSC2, TSC1

Caption: mTOR pathway and actions. Schematic representation of the phosphatidylinositol-3-kinase (PI3K)/protein kinase B (AKT)/mammalian target of rapamycin (mTOR) pathway. mTOR complex (mTORC)1 is involved in mRNA translation and protein synthesis, glucose metabolism, lipid synthesis, and estrogen receptor (ER) phosphorylation and inhibits autophagy. mTORC2 functions in AKT phosphorylation on serine 473 and regulates the cellular actin cytoskeleton. 4E-BP1, eIF4E binding protein 1; AMPK, adenosine monophosphate-activated protein kinase; E, Estrogen; LKB1, liver kinase B1; MEK, mitogen activated protein kinase/extracellular signal regulated kinase; P, phosphorylated; raf, rat fibrosarcoma virus; Ras, rat sarcoma virus; S6K1, ribosomal protein S6 kinase; TSC1/2, tuberous sclerosis 1/2.
Paper: Clinical development of mTOR inhibitors in breast cancer. Cecile Vicier, et al. Breast Cancer Res. 2014;16(1):203-203. PMC3978635, Figure 1
Pathway figure: mTOR pathway and actions
